Gluconeogenesis in Ralstonia pickettii (strain 12J)

Class: Carbohydrate biosynthesis

Member: Fructose-1,6-bisphosphatase class 1, gene fbp (Rpic_2266), UniProt B2U8C4, EC 3.1.3.11
  beta-D-fructose 1,6-bisphosphate + H2O = beta-D-fructose 6-phosphate + phosphate [RHEA:11064]
  Cofactors: Mg(2+)
  Location: Cytoplasm
  Evidence for the pathway: by sequence model
Member: Phosphoenolpyruvate carboxykinase [GTP], gene pckG (Rpic_3739), UniProt B2U804, EC 4.1.1.32
  oxaloacetate + GTP = phosphoenolpyruvate + GDP + CO2 [RHEA:10388]
  Cofactors: Mn(2+)
  Location: Cytoplasm
  Function: Catalyzes the conversion of oxaloacetate (OAA) to phosphoenolpyruvate (PEP), the rate-limiting step in the metabolic pathway that produces glucose from lactate and other precursors derived from the citric acid cycle.
  Evidence for the pathway: by sequence model
Member: Glucose-6-phosphate isomerase, gene pgi (Rpic_1861), UniProt B2UF65, EC 5.3.1.9
  alpha-D-glucose 6-phosphate = beta-D-fructose 6-phosphate [RHEA:11816]
  Location: Cytoplasm
  Function: Catalyzes the reversible isomerization of glucose-6-phosphate to fructose-6-phosphate.
  Evidence for the pathway: by sequence model
